ABL1-VCL complex
Homo sapiens, CORUM

Functions: actin binding; vinculin binding; protein tyrosine kinase binding
Disease: ABL1 is involved in T-cell acute lymphoblastic leukemia (T-ALL) (PMID: 34508625).
Drugs: The ABL1-specific inhibitor Nilotinib significantly reduced the leukemia cell migration of Jurkat and L1210 cells induced by CXCL12 in vitro and infiltration into spleen in vivo, indicating the possible application of Nilotinib in T-ALL treatment (PMID: 34508625).
Cell line: Jurkat cells, L1210 cells
Purification: coimmunoprecipitation; western blot; Identification by mass spectrometry
Reference: PMID 34508625

Subunits (2):
- ABL1 (ABL proto-oncogene 1, non-receptor tyrosine kinase): Tyrosine-protein kinase ABL1
- VCL (vinculin): Vinculin
